Pathway figure: Urolithins: The Gut Based Polyphenol Metabolites of Ellagitannins in Cancer Prevention, a Review
Paper: Urolithins: The Gut Based Polyphenol Metabolites of Ellagitannins in Cancer Prevention, a Review. Sami A. Al-Harbi, et al. Front Nutr. 2021;8:647582. PMC8215145, F1

Caption: A summarized pathway for the formation of urolithins from ellagitannin and ellagic acid in the gut. Following the ingestion of food containing ellagitannins, they are hydrolyzed in the stomach to yield ellagic acid. The ellagic acid then undergoes series of transformations by the gut microbiota forming different urolithin molecules. Created with ChemSketch and BioRender.com.
